Encoding Growth Factor Identity in the Temporal Dynamics of FOXO3 under the Combinatorial Control of ERK and AKT Kinases.
Source: Biofactoid, through Pathway Commons. Organism: Homo sapiens.
Genes (2): AKT1, FOXO3
Pathway Commons derived these pairs by rule from the database's reactions. Any PMIDs belong to those reactions, and may not test the pair.

Binary relations derived from the pathway's reactions:
AKT1 changes the state of FOXO3 [PMID 10102273, 10358075, 10910908, 10995739, 11154281, 11875118 and 90 more].
AKT1 controls phosphorylation of FOXO3 [PMID 10102273, 10358075, 10910908, 10995739, 11154281, 11875118 and 88 more].